SNORD20 (Homo sapiens): relations recorded in Comparative Toxicogenomics Database

SNORD20 is affected by (-)-epigallocatechin 3-gallate [PMID 22079256]; Glyphosate [PMID 28711546]; S-(1,2-dichlorovinyl)-L-cysteine [PMID 35811015]; benzo[a]pyrene [PMID 32234424]; lipopolysaccharide [PMID 35811015]; potassium chromate [PMID 22079256].